Particulate Matter (part 13 of 42)
Mus musculus, Comparative Toxicogenomics Database, MeSH D052638

- [Particulate Matter results in increased abundance of Nitrates] which results in increased expression of GATD1 mRNA (PMID 35964746)
- [Particulate Matter results in increased abundance of Nitrates] which results in increased expression of GATD3A mRNA (PMID 35964746)
- [Air Pollutants results in increased abundance of Particulate Matter] which results in increased expression of GATM mRNA (PMID 32579111)
- [Dietary Fats co-treated with Particulate Matter] results in increased expression of GBA1 mRNA (PMID 29176715)
- [Air Pollutants results in increased abundance of Particulate Matter] which results in increased expression of GBF1 mRNA (PMID 32579111)
- [Particulate Matter results in increased abundance of Nitrates] which results in increased expression of GBF1 mRNA (PMID 35964746)
- [Air Pollutants results in increased abundance of Particulate Matter] which results in increased expression of GBP2 mRNA (PMID 36008994)
- [Air Pollutants results in increased abundance of Particulate Matter] which results in increased expression of GBP2B mRNA (PMID 36008994)
- [Air Pollutants results in increased abundance of Particulate Matter] which results in increased expression of GBP3 mRNA (PMID 36008994)
- [Particulate Matter results in increased abundance of Nitrates] which results in increased expression of GBP3 mRNA (PMID 35964746)
- [Air Pollutants results in increased abundance of Particulate Matter] which results in increased expression of GBP5 mRNA (PMID 36008994)
- [Air Pollutants results in increased abundance of Particulate Matter] which results in increased expression of GBP7 mRNA (PMID 36008994)
- [Particulate Matter results in increased abundance of Nitrates] which results in increased expression of GBP9 mRNA (PMID 35964746)
- [Air Pollutants results in increased abundance of Particulate Matter] which results in decreased expression of GCAT mRNA (PMID 29883952)
- [Air Pollutants results in increased abundance of Particulate Matter] which results in increased expression of GCH1 mRNA (PMID 36008994)
- [Particulate Matter results in increased abundance of Nitrates] which results in increased expression of GCHFR mRNA (PMID 35964746)
- [Air Pollutants results in increased abundance of Particulate Matter] which results in increased expression of GCK mRNA (PMID 32780721)
- N-(3,5-bis(trifluoromethyl)phenyl)-5-chloro-2-hydroxybenzamide inhibits the reaction [Particulate Matter results in increased expression of GCK mRNA] (PMID 29635361)
- [Air Pollutants results in increased abundance of Particulate Matter] which results in decreased expression of GCLC mRNA (PMID 29883952)
- NFE2L2 gene mutant form inhibits the reaction [Particulate Matter results in increased expression of GCLC mRNA] (PMID 18614404)
- [[Particulate Matter co-treated with Methylene Chloride] results in increased abundance of Polycyclic Aromatic Hydrocarbons] which results in decreased expression of GCLC mRNA (PMID 29335169)
- [[Particulate Matter co-treated with Water] results in increased abundance of Metals] which results in increased expression of GCLC mRNA (PMID 29335169)
- [Vehicle Emissions results in increased abundance of Particulate Matter] which affects the expression of GCLC protein (PMID 29709705)
- [Vehicle Emissions results in increased abundance of Particulate Matter] which results in increased expression of GCLC mRNA (PMID 22401859, 31568751)
- [Vehicle Emissions results in increased abundance of Particulate Matter] which results in increased expression of GCLC protein (PMID 22401859)
- [Air Pollutants results in increased abundance of Particulate Matter] which results in increased expression of GCLM mRNA (PMID 36008994)
- GCLM gene mutant form affects the susceptibility to Particulate Matter (PMID 23808636)
- GCLM gene mutant form promotes the reaction [Particulate Matter results in increased expression of IL3 protein] (PMID 27865893)
- GCLM gene mutant form promotes the reaction [Particulate Matter results in increased expression of IL6 protein] (PMID 27865893)
- GCLM protein results in decreased susceptibility to Particulate Matter (PMID 21967497)
- NFE2L2 gene mutant form inhibits the reaction [Particulate Matter results in increased expression of GCLM mRNA] (PMID 18614404)
- [Particulate Matter co-treated with Vitamin D] results in increased expression of GCLM mRNA (PMID 30698894)
- [Vehicle Emissions results in increased abundance of Particulate Matter] which affects the expression of GCLM protein (PMID 29709705)
- [Vehicle Emissions results in increased abundance of Particulate Matter] which results in increased expression of GCLM mRNA (PMID 22401859, 31568751)
- [Vehicle Emissions results in increased abundance of Particulate Matter] which results in increased expression of GCLM protein (PMID 22401859)
- [Air Pollutants results in increased abundance of Particulate Matter] which results in increased expression of GCN1 mRNA (PMID 32579111)
- [Soot results in increased abundance of Particulate Matter] which results in increased expression of GCN1 mRNA (PMID 37981204)
- [GCNT3 gene mutant form affects the susceptibility to Particulate Matter] which results in increased expression of GCNT3 mRNA (PMID 21222557, 21222557)
- [Air Pollutants results in increased abundance of Particulate Matter] which results in increased expression of GCSH mRNA (PMID 32579111)
- [Vehicle Emissions results in increased abundance of Particulate Matter] which results in decreased expression of GDA mRNA (PMID 31568751)
- [GDAP2 gene mutant form affects the susceptibility to Particulate Matter] which results in decreased expression of GDAP2 mRNA (PMID 21222557, 21222557)
- [Particulate Matter results in increased abundance of Nitrates] which results in increased expression of GDE1 mRNA (PMID 35964746)
- [Vehicle Emissions results in increased abundance of Particulate Matter] which results in increased expression of GDF15 mRNA (PMID 31568751)
- [Particulate Matter results in increased abundance of Nitrates] which results in increased expression of GDI2 mRNA (PMID 35964746)
- [Air Pollutants results in increased abundance of Particulate Matter] which results in increased expression of GDPD5 mRNA (PMID 32579111)
- [Air Pollutants results in increased abundance of Particulate Matter] which results in decreased expression of GEM mRNA (PMID 29883952)
- [Particulate Matter results in increased abundance of Nitrates] which results in increased expression of GEMIN7 mRNA (PMID 35964746)
- [Air Pollutants results in increased abundance of Particulate Matter] which results in decreased expression of GEN1 mRNA (PMID 36008994)
- [Particulate Matter results in increased abundance of Nitrates] which results in increased expression of GET4 mRNA (PMID 35964746)
- [Particulate Matter results in increased abundance of Nitrates] which results in increased expression of GFER mRNA (PMID 35964746)
- [Particulate Matter results in increased abundance of Nitrates] which results in increased expression of GFUS mRNA (PMID 35964746)
- [Particulate Matter results in increased abundance of Nitrates] which results in increased expression of GGA1 mRNA (PMID 35964746)
- [Air Pollutants results in increased abundance of Particulate Matter] which results in decreased expression of GGA2 mRNA (PMID 29883952)
- [Particulate Matter results in increased abundance of Nitrates] which results in increased expression of GGA2 mRNA (PMID 35964746)
- [Air Pollutants results in increased abundance of Particulate Matter] which results in increased expression of GGH mRNA (PMID 32579111)
- [Air Pollutants results in increased abundance of Particulate Matter] which results in decreased expression of GGN mRNA (PMID 32579111)
- [Air Pollutants results in increased abundance of Particulate Matter] which results in decreased expression of GHRL mRNA (PMID 32579111)
- [Air Pollutants results in increased abundance of Particulate Matter] which results in increased expression of GIGYF1 mRNA (PMID 32579111)
- [Particulate Matter results in increased abundance of Nitrates] which results in increased expression of GIGYF1 mRNA (PMID 35964746)
- [Air Pollutants results in increased abundance of Particulate Matter] which results in increased expression of GIGYF2 mRNA (PMID 32579111)
- [Particulate Matter results in increased abundance of Nitrates] which results in increased expression of GIMAP1 mRNA (PMID 35964746)
- [Particulate Matter results in increased abundance of Nitrates] which results in increased expression of GIMAP4 mRNA (PMID 35964746)
- [Air Pollutants results in increased abundance of Particulate Matter] which results in decreased expression of GIMAP5 mRNA (PMID 29883952)
- [Particulate Matter results in increased abundance of Nitrates] which results in increased expression of GIMAP5 mRNA (PMID 35964746)
- [Particulate Matter results in increased abundance of Nitrates] which results in increased expression of GIMAP6 mRNA (PMID 35964746)
- [Particulate Matter results in increased abundance of Nitrates] which results in increased expression of GIMAP7 mRNA (PMID 35964746)
- [Particulate Matter results in increased abundance of Nitrates] which results in increased expression of GIMAP8 mRNA (PMID 35964746)
- [Particulate Matter results in increased abundance of Nitrates] which results in increased expression of GIMAP9 mRNA (PMID 35964746)
- [Particulate Matter results in increased abundance of Nitrates] which results in increased expression of GINM1 mRNA (PMID 35964746)
- [Air Pollutants results in increased abundance of Particulate Matter] which results in decreased expression of GINS1 mRNA (PMID 36008994)
- [Air Pollutants results in increased abundance of Particulate Matter] which results in increased expression of GINS2 mRNA (PMID 34356074)
- [Air Pollutants results in increased abundance of Particulate Matter] which results in decreased expression of GINS3 mRNA (PMID 36008994)
- [Particulate Matter results in increased abundance of Nitrates] which results in increased expression of GIPC1 mRNA (PMID 35964746)
- [Air Pollutants results in increased abundance of Particulate Matter] which results in decreased expression of GIPC3 mRNA (PMID 29883952)
- [Air Pollutants results in increased abundance of Particulate Matter] which results in increased expression of GIT1 mRNA (PMID 32579111)
- [Particulate Matter results in increased abundance of Nitrates] which results in increased expression of GIT2 mRNA (PMID 35964746)
- [Air Pollutants results in increased abundance of Particulate Matter] which results in decreased expression of GJA1 mRNA (PMID 20932730, 32780721)
- [GK2 gene mutant form affects the susceptibility to Particulate Matter] which results in increased expression of GK2 mRNA (PMID 21222557, 21222557)
- [Air Pollutants results in increased abundance of Particulate Matter] which results in increased expression of GLA mRNA (PMID 30682754)
- [Air Pollutants results in increased abundance of Particulate Matter] which results in increased expression of GLB1 protein (PMID 38705039)
- [Air Pollutants results in increased abundance of Particulate Matter] which results in increased expression of GLI2 mRNA (PMID 32579111)
- [Air Pollutants results in increased abundance of Particulate Matter] which results in decreased expression of GLIPR2 mRNA (PMID 29883952)
- [Air Pollutants results in increased abundance of Particulate Matter] which results in increased expression of GLIPR2 mRNA (PMID 36008994)
- [Vehicle Emissions results in increased abundance of Particulate Matter] which affects the expression of GLIPR2 mRNA (PMID 30975218)
- [Air Pollutants results in increased abundance of Particulate Matter] which results in increased expression of GLIS2 mRNA (PMID 32579111)
- [Air Pollutants results in increased abundance of Particulate Matter] which results in increased expression of GLRX3 mRNA (PMID 32579111)
- [Particulate Matter results in increased abundance of Nitrates] which results in increased expression of GLRX3 mRNA (PMID 35964746)
- [Air Pollutants results in increased abundance of Particulate Matter] which results in increased expression of GLS mRNA (PMID 34150234)
- [Air Pollutants results in increased abundance of Particulate Matter] which results in increased expression of GLT1D1 mRNA (PMID 32579111)
- [Air Pollutants results in increased abundance of Particulate Matter] which results in decreased expression of GLUL mRNA (PMID 32780721)
- [Air Pollutants results in increased abundance of Particulate Matter] which results in increased expression of GLYCAM1 mRNA (PMID 36068749)
- [Particulate Matter results in increased abundance of Nitrates] which results in increased expression of GLYR1 mRNA (PMID 35964746)
- [Vehicle Emissions results in increased abundance of Particulate Matter] which results in decreased expression of GMIP mRNA (PMID 36246901)
- [Particulate Matter results in increased abundance of Nitrates] which results in increased expression of GMPR mRNA (PMID 35964746)
- [Vehicle Emissions results in increased abundance of Particulate Matter] which results in increased expression of GNA11 mRNA (PMID 36246901)
- [Particulate Matter results in increased abundance of Nitrates] which results in increased expression of GNA12 mRNA (PMID 35964746)
- [Air Pollutants results in increased abundance of Particulate Matter] which results in increased expression of GNAI1 mRNA (PMID 32780721)
- [Particulate Matter results in increased abundance of Nitrates] which results in increased expression of GNAI2 mRNA (PMID 35964746)
- [Vehicle Emissions results in increased abundance of Particulate Matter] which affects the methylation of GNAS intron (PMID 30975218)
- [Air Pollutants results in increased abundance of Particulate Matter] which results in increased expression of GNAZ mRNA (PMID 32579111)
- [Particulate Matter results in increased abundance of Nitrates] which results in increased expression of GNAZ mRNA (PMID 35964746)
- [Particulate Matter results in increased abundance of Nitrates] which results in increased expression of GNB1 mRNA (PMID 35964746)
- [Particulate Matter results in increased abundance of Nitrates] which results in increased expression of GNB2 mRNA (PMID 35964746)
- [Air Pollutants results in increased abundance of Particulate Matter] which results in decreased expression of GNB3 mRNA (PMID 29883952)
- [Air Pollutants results in increased abundance of Particulate Matter] which results in decreased expression of GNB4 mRNA (PMID 29883952)
- [Air Pollutants results in increased abundance of Particulate Matter] which results in increased expression of GNG11 mRNA (PMID 32579111)
- [Particulate Matter results in increased abundance of Nitrates] which results in increased expression of GNG11 mRNA (PMID 35964746)
- [Air Pollutants results in increased abundance of Particulate Matter] which results in decreased expression of GNG5 mRNA (PMID 29883952)
- [Air Pollutants results in increased abundance of Particulate Matter] which results in increased expression of GNGT2 mRNA (PMID 32579111)
- [Particulate Matter results in increased abundance of Nitrates] which results in increased expression of GNL1 mRNA (PMID 35964746)
- [Particulate Matter results in increased abundance of Nitrates] which results in increased expression of GNPTG mRNA (PMID 35964746)
- [Air Pollutants results in increased abundance of Particulate Matter] which results in increased expression of GNS mRNA (PMID 30682754)
- [Air Pollutants results in increased abundance of Particulate Matter] which results in increased expression of GOLGA2 mRNA (PMID 32579111)
- [Particulate Matter results in increased abundance of Nitrates] which results in increased expression of GOLGA2 mRNA (PMID 35964746)
- [Air Pollutants results in increased abundance of Particulate Matter] which results in increased expression of GOLGB1 mRNA (PMID 32579111)
- [Particulate Matter results in increased abundance of Nitrates] which results in increased expression of GOLM1 mRNA (PMID 35964746)
- [Air Pollutants results in increased abundance of Particulate Matter] which results in decreased expression of GOLPH3 mRNA (PMID 29883952)
- [Air Pollutants results in increased abundance of Particulate Matter] which results in increased expression of GON4L mRNA (PMID 32579111)
- [Particulate Matter results in increased abundance of Nitrates] which results in increased expression of GOPC mRNA (PMID 35964746)
- [Particulate Matter results in increased abundance of Nitrates] which results in increased expression of GORASP2 mRNA (PMID 35964746)
- [Particulate Matter results in increased abundance of Nitrates] which results in increased expression of GOSR2 mRNA (PMID 35964746)
- [Air Pollutants results in increased abundance of Particulate Matter] which affects the expression of GOT1 mRNA (PMID 32780721)
- [Air Pollutants results in increased abundance of Particulate Matter] which results in decreased expression of GOT1L1 mRNA (PMID 29883952)
- [Particulate Matter results in increased abundance of Nitrates] which results in increased expression of GP1BA mRNA (PMID 35964746)
- [Particulate Matter results in increased abundance of Nitrates] which results in increased expression of GP1BB mRNA (PMID 35964746)
- [Particulate Matter results in increased abundance of Nitrates] which results in increased expression of GP5 mRNA (PMID 35964746)
- [Particulate Matter results in increased abundance of Nitrates] which results in increased expression of GP6 mRNA (PMID 35964746)
- [Particulate Matter results in increased abundance of Nitrates] which results in increased expression of GP9 mRNA (PMID 35964746)
- [Air Pollutants results in increased abundance of Particulate Matter] which results in increased expression of GPAT3 mRNA (PMID 36008994)
- [Particulate Matter results in increased abundance of Nitrates] which results in increased expression of GPAT4 mRNA (PMID 35964746)
- [Air Pollutants results in increased abundance of Particulate Matter] which results in increased expression of GPATCH4 mRNA (PMID 34356074)
- [Air Pollutants results in increased abundance of Particulate Matter] which results in increased expression of GPATCH8 mRNA (PMID 32579111)
- [Particulate Matter results in increased abundance of Nitrates] which results in increased expression of GPATCH8 mRNA (PMID 35964746)
- [Air Pollutants results in increased abundance of Particulate Matter] which results in increased expression of GPC1 mRNA (PMID 32780721)
- [Air Pollutants results in increased abundance of Particulate Matter] which results in decreased expression of GPD1 mRNA (PMID 36858098)
- [Vehicle Emissions results in increased abundance of Particulate Matter] which results in increased expression of GPD1 mRNA (PMID 36246901)
- [Air Pollutants results in increased abundance of Particulate Matter] which results in decreased expression of GPD1L mRNA (PMID 36008994)
- [Particulate Matter results in increased abundance of Nitrates] which results in increased expression of GPD1L mRNA (PMID 35964746)
- [Particulate Matter results in increased abundance of Nitrates] which results in increased expression of GPN2 mRNA (PMID 35964746)
- [Vehicle Emissions results in increased abundance of Particulate Matter] which results in increased expression of GPR101 mRNA (PMID 34429070)
- [Air Pollutants results in increased abundance of Particulate Matter] which results in increased expression of GPR107 mRNA (PMID 32579111)
- [Particulate Matter results in increased abundance of Nitrates] which results in increased expression of GPR108 mRNA (PMID 35964746)
- [Air Pollutants results in increased abundance of Particulate Matter] which results in decreased expression of GPR141 mRNA (PMID 29883952)
- [Air Pollutants results in increased abundance of Particulate Matter] which results in decreased expression of GPR15LG mRNA (PMID 36008994)
- [Air Pollutants results in increased abundance of Particulate Matter] which results in increased expression of GPR173 mRNA (PMID 32579111)
- [Particulate Matter results in increased abundance of Nitrates] which results in increased expression of GPR18 mRNA (PMID 35964746)
- [Air Pollutants results in increased abundance of Particulate Matter] which results in decreased expression of GPR183 mRNA (PMID 36008994)
- [Air Pollutants results in increased abundance of Particulate Matter] which results in increased expression of GPR84 mRNA (PMID 36008994)
- [Air Pollutants results in increased abundance of Particulate Matter] which results in increased expression of GPRC5A mRNA (PMID 34356074, 36008994)
- [Air Pollutants results in increased abundance of Particulate Matter] which results in decreased expression of GPRC5D mRNA (PMID 32579111)
- [Air Pollutants results in increased abundance of Particulate Matter] which results in increased expression of GPRIN1 mRNA (PMID 32579111)
- [Particulate Matter results in increased abundance of Nitrates] which results in increased expression of GPS1 mRNA (PMID 35964746)
- [Particulate Matter results in increased abundance of Nitrates] which results in increased expression of GPSM3 mRNA (PMID 35964746)
- [Air Pollutants results in increased abundance of Particulate Matter] which results in increased expression of GPT protein (PMID 39979029)
- [[Particulate Matter co-treated with Methylene Chloride] results in increased abundance of Polycyclic Aromatic Hydrocarbons] which affects the expression of GPX1 mRNA (PMID 29335169)
- [[Particulate Matter co-treated with Water] results in increased abundance of Metals] which results in increased expression of GPX1 mRNA (PMID 29335169)
- [Vehicle Emissions results in increased abundance of Particulate Matter] which results in decreased expression of GPX1 mRNA (PMID 31568751)
- [Air Pollutants results in increased abundance of Particulate Matter] which results in increased expression of GPX2 mRNA (PMID 20932730)
- [Air Pollutants results in increased abundance of Particulate Matter] which results in decreased expression of GPX2-PS1 mRNA (PMID 32579111)
- [Air Pollutants results in increased abundance of Particulate Matter] which results in decreased expression of GPX3 mRNA (PMID 20932730)
- [Air Pollutants results in increased abundance of Particulate Matter] which results in increased expression of GPX3 mRNA (PMID 39002939)
- [chelex results in decreased abundance of Metals] inhibits the reaction [Particulate Matter results in decreased expression of GPX3 mRNA] (PMID 26735168)
- [Air Pollutants results in increased abundance of Particulate Matter] which results in decreased expression of GPX4 mRNA (PMID 20932730)
- [Air Pollutants results in increased abundance of Particulate Matter] which results in decreased expression of GPX4 protein (PMID 35608139)
- ferrostatin-1 inhibits the reaction [[Air Pollutants results in increased abundance of Particulate Matter] which results in decreased expression of GPX4 protein] (PMID 35608139)
- Tetradecanoylphorbol Acetate inhibits the reaction [[Air Pollutants results in increased abundance of Particulate Matter] which results in decreased expression of GPX4 protein] (PMID 35608139)
- [Air Pollutants results in increased abundance of Particulate Matter] which results in increased expression of GPX5 mRNA (PMID 32780721)
- [Air Pollutants results in increased abundance of Particulate Matter] which results in increased expression of GPX7 mRNA (PMID 20932730)
- [Air Pollutants results in increased abundance of Particulate Matter] which results in increased expression of GRAMD1B mRNA (PMID 32579111)
- [Air Pollutants results in increased abundance of Particulate Matter] which results in increased expression of GRAMD2A mRNA (PMID 32579111)
- [Particulate Matter results in increased abundance of Nitrates] which results in increased expression of GRAP mRNA (PMID 35964746)
- [Particulate Matter results in increased abundance of Nitrates] which results in increased expression of GRAP2 mRNA (PMID 35964746)
- [GRB10 gene mutant form affects the susceptibility to Particulate Matter] which results in increased expression of GRB10 mRNA (PMID 21222557, 21222557)
- [Vehicle Emissions results in increased abundance of Particulate Matter] which affects the methylation of GRB10 intron (PMID 30975218)
- [Air Pollutants results in increased abundance of Particulate Matter] which results in increased expression of GRB14 mRNA (PMID 32579111)
- [Particulate Matter results in increased abundance of Nitrates] which results in increased expression of GRB2 mRNA (PMID 35964746)
- [Air Pollutants results in increased abundance of Particulate Matter] which results in increased expression of GREM2 mRNA (PMID 32780721)
- [Air Pollutants results in increased abundance of Particulate Matter] which results in decreased expression of GRIA1 mRNA (PMID 32004873)
- [Air Pollutants results in increased abundance of Particulate Matter] which results in increased expression of GRIA3 mRNA (PMID 29883952)
- [GRIA3 gene mutant form affects the susceptibility to Particulate Matter] which results in increased expression of GRIA3 mRNA (PMID 21222557, 21222557)
- [Air Pollutants results in increased abundance of Particulate Matter] which results in increased expression of GRIK3 mRNA (PMID 32579111)
- [Air Pollutants results in increased abundance of Particulate Matter] which results in increased expression of GRIK5 mRNA (PMID 32579111)
- [Air Pollutants results in increased abundance of Particulate Matter] which results in increased expression of GRIN1 mRNA (PMID 32579111)
- [[Ozone results in increased oxidation of Particulate Matter] which results in increased chemical synthesis of Aerosols] which results in increased expression of GRIN1 mRNA (PMID 25361045)
- [Particulate Matter co-treated with lipoteichoic acid] results in increased expression of GRIN1 mRNA (PMID 18926851)
- [[Ozone results in increased oxidation of Particulate Matter] which results in increased chemical synthesis of Aerosols] which results in decreased expression of GRIN2A mRNA (PMID 25361045)
- [Particulate Matter co-treated with lipoteichoic acid] results in increased expression of GRIN2A mRNA (PMID 18926851, 19653804)
- [Vehicle Emissions results in increased abundance of Particulate Matter] which results in increased expression of GRIN2A mRNA (PMID 34150234)
- [Particulate Matter co-treated with lipoteichoic acid] results in increased expression of GRIN2B mRNA (PMID 18926851)
- Particulate Matter promotes the reaction [lipoteichoic acid results in increased expression of GRIN2B mRNA] (PMID 19653804)
- [Air Pollutants results in increased abundance of Particulate Matter] which results in increased expression of GRIN2D mRNA (PMID 32579111)
- [Air Pollutants results in increased abundance of Particulate Matter] which results in increased expression of GRIN3B mRNA (PMID 34150234)
- [Air Pollutants results in increased abundance of Particulate Matter] which results in increased expression of GRINA mRNA (PMID 32579111)
- [Air Pollutants results in increased abundance of Particulate Matter] which results in decreased expression of GRIP1 mRNA (PMID 29883952)
- [Air Pollutants results in increased abundance of Particulate Matter] which results in increased expression of GRIP2 mRNA (PMID 32579111)
- [Air Pollutants results in increased abundance of Particulate Matter] which results in decreased expression of GRK5 mRNA (PMID 33241196)
- [Particulate Matter results in increased abundance of Nitrates] which results in increased expression of GRK5 mRNA (PMID 35964746)
- [Air Pollutants results in increased abundance of Particulate Matter] which results in increased expression of GRM2 mRNA (PMID 32579111)
- [Particulate Matter results in increased abundance of Nitrates] which results in increased expression of GRN mRNA (PMID 35964746)
- [Particulate Matter results in increased abundance of Nitrates] which results in increased expression of GRPEL1 mRNA (PMID 35964746)
- [Air Pollutants results in increased abundance of Particulate Matter] which results in decreased expression of GRTP1 mRNA (PMID 36008994)
- [Particulate Matter results in increased abundance of Nitrates] which results in increased expression of GRWD1 mRNA (PMID 35964746)
- [Air Pollutants results in increased abundance of Particulate Matter] which results in increased expression of GSAP mRNA (PMID 36008994)
- [[Air Pollutants results in increased abundance of Particulate Matter] which co-treated with Ovalbumin] results in increased expression of GSDMC mRNA (PMID 32846909)
- [Air Pollutants results in increased abundance of Particulate Matter] which results in increased expression of GSDMC mRNA (PMID 32846909)
- [[Air Pollutants results in increased abundance of Particulate Matter] which co-treated with Ovalbumin] results in increased expression of GSDMC2 mRNA (PMID 32846909)
- [Air Pollutants results in increased abundance of Particulate Matter] which results in increased expression of GSDMD mRNA (PMID 34029838)
- [Air Pollutants results in increased abundance of Particulate Matter] which results in increased expression of GSDMD protein (PMID 34029838)
- andrographolide inhibits the reaction [[Tobacco Smoke Pollution results in increased abundance of Particulate Matter] which results in increased cleavage of GSDMD protein] (PMID 37987454)
- benzyloxycarbonyltyrosyl-valyl-alanyl-aspartic acid fluoromethyl ketone inhibits the reaction [[Air Pollutants results in increased abundance of Particulate Matter] which results in increased expression of GSDMD mRNA] (PMID 34029838)
- benzyloxycarbonyltyrosyl-valyl-alanyl-aspartic acid fluoromethyl ketone inhibits the reaction [[Air Pollutants results in increased abundance of Particulate Matter] which results in increased expression of GSDMD protein] (PMID 34029838)
- peoniflorin inhibits the reaction [Particulate Matter results in increased cleavage of GSDMD protein] (PMID 38705442)
